SRSF5: innate immunity interactions
Curated in InnateDB. Organism: Homo sapiens.

SUZ12 interacts with SRSF5 (physical association). anti bait coimmunoprecipitation, epithelial cell, prostate gland, PMID 24457600; affinity chromatography technology, PMID 24457600